Pathway figure: The MAPK/ERK Pathway in BA and the Intervention of TMP
Paper: Tetramethylpyrazine modulates airway inflammation and remodeling in bronchial asthma: A review. Zichao Han, et al. Clinics (Sao Paulo). 2025;80(NA). PMC12492261, F5
Automatic matches of the figure's words to Homo sapiens gene names (unchecked): TNF, CCN2, CXCL8

Caption: Mechanisms of the MAPK/ERK Pathway in BA and the Intervention of TMP. ERK, Extracellular Regulated Protein Kinases; CCN2 (CTGF), Connective Tissue Growth Factor; CXCL8, IL (Interleukin)-8; MAPK, Mitogen-Activated Protein Kinase; TMP, Tetramethylpyrazine; TNF, Tumor Necrosis Factor-α
